Different models of Hh signaling pathway activation in cancer
Hedgehog signaling pathway and ovarian cancer. Qi Chen, et al. Chin J Cancer Res. 2013 Jun;25(3):346-353. PMC3696710, F2

The different models of Hh signaling pathway activation in cancer. A. Hh-dependent Gli activation. Prostate, lung and pancreatic cancer have been shown to depend on the presence of Hh ligand. These tumors display constitutively elevated activity that is likely to be due to increased ligand (Hhhigh) and Smo (Smohigh) expression; B. Hh-independent Gli activation. Ligand-independent tumor growth has been shown to arise from loss of Ptch or Sufu repressor function (Ptchloss, Sufuloss) or activating mutations in the Hh-effector Smo (Smoact); C. Non-canonical activation. In epithelial tumor cells, TGF-β signaling has been shown to activate the transcription of Gli, whereas epidermal growth factor (EGF) and/or Ras signaling promotes GliA function through the kinase cascade. In these models, ligand-dependent, ligend-independent and non-canonical activation are characterized by an increase in GliA activity and Gli target gene expression. Possible oncogenic routes activated downstream of Hh/Gli such as proliferation, and survival, metastasis and stem cell activation are driven by (direct) transcriptional stimulation of key regulators of these processes
